Reaction: choloyl-CoA (MNXM1104082) + alpha-Fluoro-beta-alanine (MNXM726453) = 3alpha,7alpha,12alpha-trihydroxy-5beta-cholan-24-oyl-2-fluoro-3-aminopropanoate (MNXM166267) + CoA (MNXM727276)
Not balanced or not checked.

The same reaction in each source database:
- SABIO-RK: Choloyl-CoA + 2-Fluoro-3-aminopropanoate = Coenzyme A + 3alpha,7alpha,12alpha-trihydroxy-5beta-cholan-24-oyl-2-fluoro-3-aminopropanoate

Names: bile acid-CoA:amino acid N-acyltransferase
EC numbers: 2.3.1.65 (bile acid-CoA:amino acid N-acyltransferase)
Source identifiers: SABIO-RK 12001
MetaNetX MNXR130994
